BRAF inhibitor
KEGG drug group DG03159

## Class
  Antineoplastic

## Members
  D09996  Vemurafenib (JAN/USAN/INN)  <JP/US>
  Dabrafenib
  D10064  Dabrafenib (USAN)
  D10104  Dabrafenib mesylate (USAN); Dabrafenib mesilate (JAN)  <JP/US>
  D11053  Encorafenib (JAN/USAN/INN)  <JP/US>
  D12947  Claturafenib (USAN)
  D13174  Mosperafenib (USAN/INN)
  D13204  Plixorafenib (USAN/INN)

## Comment
  ATC code: L01EC
